Organism: Aquifex aeolicus (strain VF5)

Sub-pathway: isopentenyl diphosphate from 1-deoxy-D-xylulose 5-phosphate
Step 1 of 6: 1-deoxy-D-xylulose 5-phosphate reductoisomerase, gene dxr (aq_404), UniProt O66722, EC 1.1.1.267
  1-deoxy-D-xylulose 5-phosphate + NADPH + H(+) => 2-C-methyl-D-erythritol 4-phosphate + NADP(+) [RHEA:13717]
  Cofactors: Mg(2+), Mn(2+)
  Evidence for the pathway: by sequence model
Step 2 of 6: 2-C-methyl-D-erythritol 4-phosphate cytidylyltransferase, gene ispD (aq_1323), UniProt O67343, EC 2.7.7.60
  2-C-methyl-D-erythritol 4-phosphate + CTP + H(+) = 4-CDP-2-C-methyl-D-erythritol + diphosphate [RHEA:13429]
  Function: Catalyzes the formation of 4-diphosphocytidyl-2-C-methyl-D-erythritol from CTP and 2-C-methyl-D-erythritol 4-phosphate (MEP).
Step 3 of 6: 4-diphosphocytidyl-2-C-methyl-D-erythritol kinase, gene ispE (aq_915), UniProt O67060, EC 2.7.1.148
  4-CDP-2-C-methyl-D-erythritol + ATP = 4-CDP-2-C-methyl-D-erythritol 2-phosphate + ADP + H(+) [RHEA:18437]
  Function: Catalyzes the phosphorylation of the position 2 hydroxy group of 4-diphosphocytidyl-2C-methyl-D-erythritol.
  Evidence for the pathway: by sequence model
Step 4 of 6: 2-C-methyl-D-erythritol 2,4-cyclodiphosphate synthase, gene ispF (aq_957), UniProt O67089, EC 4.6.1.12
  4-CDP-2-C-methyl-D-erythritol 2-phosphate = 2-C-methyl-D-erythritol 2,4-cyclic diphosphate + CMP [RHEA:23864]
  Cofactors: a divalent metal cation
  Evidence for the pathway: by sequence model
Step 5 of 6: 4-hydroxy-3-methylbut-2-en-1-yl diphosphate synthase (flavodoxin), gene ispG (aq_1540), UniProt O67496, EC 1.17.7.3
  (2E)-4-hydroxy-3-methylbut-2-enyl diphosphate + oxidized [flavodoxin] + H2O + 2 H(+) = 2-C-methyl-D-erythritol 2,4-cyclic diphosphate + reduced [flavodoxin] [RHEA:43604]
  Cofactors: [4Fe-4S] cluster
  Evidence for the pathway: by sequence model
Step 6 of 6: 4-hydroxy-3-methylbut-2-enyl diphosphate reductase, gene ispH (aq_1739), UniProt O67625, EC 1.17.7.4
  isopentenyl diphosphate + 2 oxidized [2Fe-2S]-[ferredoxin] + H2O = (2E)-4-hydroxy-3-methylbut-2-enyl diphosphate + 2 reduced [2Fe-2S]-[ferredoxin] + 2 H(+) [RHEA:24488] PMID:12482608
  dimethylallyl diphosphate + 2 oxidized [2Fe-2S]-[ferredoxin] + H2O = (2E)-4-hydroxy-3-methylbut-2-enyl diphosphate + 2 reduced [2Fe-2S]-[ferredoxin] + 2 H(+) [RHEA:24825] PMID:12482608
  Cofactors: [4Fe-4S] cluster
  Regulation: Highly sensitive to dioxygen.
  Function: Catalyzes the conversion of 1-hydroxy-2-methyl-2-(E)-butenyl 4-diphosphate (HMBPP) into a mixture of isopentenyl diphosphate (IPP) and dimethylallyl diphosphate (DMAPP). Acts in the terminal step of the DOXP/MEP pathway for isoprenoid precursor biosynthesis.
  Evidence for the pathway: by sequence model

Pathway: isopentenyl diphosphate biosynthesis via DXP pathway (isoprenoid biosynthesis) in Aquifex aeolicus (strain VF5).
